Organism: Staphylococcus aureus (strain Mu3 / ATCC 700698)

Member: N-(2-amino-2-carboxyethyl)-L-glutamate synthase, gene sbnA (SAHV_0115), UniProt A7WX68, EC 2.5.1.140
  O-phospho-L-serine + L-glutamate = N-[(2S)-2-amino-2-carboxyethyl]-L-glutamate + phosphate + H(+) [RHEA:52384]
  Cofactors: pyridoxal 5'-phosphate
  Evidence for the pathway: by similarity

Pathway: Siderophore biosynthesis in Staphylococcus aureus (strain Mu3 / ATCC 700698).
